Aminoglutethimide
Sus scrofa, Comparative Toxicogenomics Database, MeSH D000616

Interactions in context:
- Aminoglutethimide promotes the reaction [GHRL protein results in decreased secretion of Progesterone] (PMID 22341706)
